valproyl-CoA + oxidized [electron-transfer flavoprotein] + H(+) = (2E)-2-propylpent-2-enoyl-CoA + reduced [electron-transfer flavoprotein]
Rhea reaction RHEA:65344

Left side:
- valproyl-CoA [valproyl-CoA(4−)]: CHEBI:156457; formula C29H46N7O17P3S, charge -4; SMILES CCCC(CCC)C(=O)SCCNC(=O)CCNC(=O)[C@H](O)C(C)(C)COP(=O)([O-])OP(=O)([O-])OC[C@H]1O[C@@H](n2cnc3c(N)ncnc32)[C@H](O)[C@@H]1OP(=O)([O-])[O-]
- oxidized [electron-transfer flavoprotein]: GENERIC:10685; reactive part FAD (CHEBI:57692)
- H(+) [hydron]: CHEBI:15378; formula H, charge 1; SMILES [H+]
Right side:
- (2E)-2-propylpent-2-enoyl-CoA [(2E)-2-propylpent-2-enoyl-CoA(4−)]: CHEBI:156458; formula C29H44N7O17P3S, charge -4; SMILES CC/C=C(\CCC)C(=O)SCCNC(=O)CCNC(=O)[C@H](O)C(C)(C)COP(=O)([O-])OP(=O)([O-])OC[C@H]1O[C@@H](n2cnc3c(N)ncnc32)[C@H](O)[C@@H]1OP(=O)([O-])[O-]
- reduced [electron-transfer flavoprotein]: GENERIC:10686; reactive part FADH2 (CHEBI:58307)
Reaction SMILES (left to right): CCCC(CCC)C(=O)SCCNC(=O)CCNC(=O)[C@H](O)C(C)(C)COP(=O)([O-])OP(=O)([O-])OC[C@H]1O[C@@H](N2C=NC3=C2N=CN=C3N)[C@H](O)[C@@H]1OP(=O)([O-])[O-].CC1=CC2=C(C=C1C)N(C[C@H](O)[C@H](O)[C@H](O)COP(=O)([O-])OP(=O)([O-])OC[C@H]1O[C@@H](N3C=NC4=C3N=CN=C4N)[C@H](O)[C@@H]1O)C1=NC(=O)[N-]C(=O)C1=N2.[H+]>>CC/C=C(\CCC)C(=O)SCCNC(=O)CCNC(=O)[C@H](O)C(C)(C)COP(=O)([O-])OP(=O)([O-])OC[C@H]1O[C@@H](N2C=NC3=C2N=CN=C3N)[C@H](O)[C@@H]1OP(=O)([O-])[O-].CC1=CC2=C(C=C1C)N(C[C@H](O)[C@H](O)[C@H](O)COP(=O)([O-])OP(=O)([O-])OC[C@H]1O[C@@H](N3C=NC4=C3N=CN=C4N)[C@H](O)[C@@H]1O)C1=C(N2)C(=O)NC(=O)N1
Status: approved, chemically balanced.
Cross-references: MetaCyc RXN-21765

Enzymes curated in Swiss-Prot (5 proteins, 5 organisms):
- Homo sapiens (Human): ACADSB, Short/branched chain specific acyl-CoA dehydrogenase, mitochondrial (P45954; physiological direction left-to-right; experimental; PMID:8660691)
- Rattus norvegicus (Rat): Acadsb, Short/branched chain specific acyl-CoA dehydrogenase, mitochondrial (P70584; physiological direction left-to-right; experimental; PMID:8660691)
- Bos taurus (Bovine): ACADSB, Short/branched chain specific acyl-CoA dehydrogenase, mitochondrial (Q5EAD4; physiological direction left-to-right; by similarity)
- Mus musculus (Mouse): Acadsb, Short/branched chain specific acyl-CoA dehydrogenase, mitochondrial (Q9DBL1; physiological direction left-to-right; by similarity)
- Pongo abelii (Sumatran orangutan) (Pongo pygmaeus abelii): ACADSB, Short/branched chain specific acyl-CoA dehydrogenase, mitochondrial (Q5RF40; physiological direction left-to-right; by similarity)

Literature: PMID:8660691
